A mathematical model (Strongylocentrotus purpuratus)

Compartments: default (size 1); Compartment.outside (size 1) GO:0005615; cell (size 1) GO:0005623

Species
- GENE_E_Alx1 [cell]: initial 0; fixed; GeneID 373521
- GENE_E_Apobec [cell]: initial 0; fixed; GeneID 580835
- GENE_E_Blimp1 [cell]: initial 0; fixed; GeneID 751833
- GENE_E_Bra [cell]: initial 0; fixed; InterPro IPR002070
- GENE_E_Brn [cell]: initial 0; fixed; GeneID 577601
- GENE_E_CAPK [cell]: initial 0; fixed
- GENE_E_CyP [cell]: initial 0; fixed
- GENE_E_Delta [cell]: initial 0; fixed
- GENE_E_Dpt [cell]: initial 0; fixed; EC 4.1.1.84
- GENE_E_Dri [cell]: initial 0; fixed; GeneID 373505
- GENE_E_ES [cell]: initial 0; fixed; GeneID 586401
- GENE_E_Endo16 [cell]: initial 0; fixed
- GENE_E_Erg [cell]: initial 0; fixed
- GENE_E_Ets1 [cell]: initial 0; fixed
- GENE_E_Eve [cell]: initial 0; fixed
- GENE_E_Ficolin [cell]: initial 0; fixed; GeneID 580263
- GENE_E_FoxA [cell]: initial 0; fixed; GeneID 578584
- GENE_E_FoxB [cell]: initial 0; fixed
- GENE_E_FoxN23 [cell]: initial 0; fixed
- GENE_E_FoxO [cell]: initial 0; fixed
- GENE_E_FvMo [cell]: initial 0; fixed; EC 1.14.13.8
- GENE_E_GataC [cell]: initial 0; fixed
- GENE_E_GataE [cell]: initial 0; fixed
- GENE_E_Gcad [cell]: initial 0; fixed; UniProt O61230
- GENE_E_Gcm [cell]: initial 0; fixed
- GENE_E_Gelsolin [cell]: initial 0; fixed
- GENE_E_HesC [cell]: initial 0; fixed; UniProt E2E2U9
- GENE_E_Hex [cell]: initial 0; fixed; GeneID 100892136
- GENE_E_Hnf6 [cell]: initial 0; fixed
- GENE_E_Hox [cell]: initial 0; fixed; UniProt P13545
- GENE_E_Kakapo [cell]: initial 0; fixed; GeneID 765824
- GENE_E_Lim [cell]: initial 0; fixed; GeneID 373522
- GENE_E_Msp130 [cell]: initial 0; fixed; GeneID 373282
- GENE_E_MspL [cell]: initial 0; fixed
- GENE_E_Not [cell]: initial 0; fixed
- GENE_E_Nrl [cell]: initial 0; fixed; GeneID 753578
- GENE_E_OrCt [cell]: initial 0; fixed
- GENE_E_Otx [cell]: initial 0; fixed
- GENE_E_Pks [cell]: initial 0; fixed
- GENE_E_Pmar1 [cell]: initial 0; fixed
- GENE_E_Sm27 [cell]: initial 0; fixed
- GENE_E_Sm30 [cell]: initial 0; fixed
- GENE_E_Sm50 [cell]: initial 0; fixed
- GENE_E_Snail [cell]: initial 0; fixed
- GENE_E_SoxB1 [cell]: initial 0; fixed
- GENE_E_SoxC [cell]: initial 0; fixed
- GENE_E_SuTx [cell]: initial 0; fixed
- GENE_E_TBr [cell]: initial 0; fixed; UniProt B0EYG9
- GENE_E_Tel [cell]: initial 0; fixed
- GENE_E_Tgif [cell]: initial 0; fixed
- GENE_E_VEGFR [cell]: initial 0; fixed; UniProt P17948 FLT1
- GENE_E_Wnt8 [cell]: initial 0; fixed
- GENE_E_z13 [cell]: initial 0; fixed; UniProt Q60821 Zbtb17
- GENE_M_Alx1 [cell]: initial 0; fixed; GeneID 373521
- GENE_M_Apobec [cell]: initial 0; fixed; GeneID 580835
- GENE_M_Blimp1 [cell]: initial 0; fixed; GeneID 751833
- GENE_M_Bra [cell]: initial 0; fixed; InterPro IPR002070
- GENE_M_Brn [cell]: initial 0; fixed; GeneID 577601
- GENE_M_CAPK [cell]: initial 0; fixed
- GENE_M_CyP [cell]: initial 0; fixed
- GENE_M_Delta [cell]: initial 0; fixed
- GENE_M_Dpt [cell]: initial 0; fixed; EC 4.1.1.84
- GENE_M_Dri [cell]: initial 0; fixed; GeneID 373505
- GENE_M_Endo16 [cell]: initial 0; fixed
- GENE_M_Erg [cell]: initial 0; fixed
- GENE_M_Ets1 [cell]: initial 0; fixed
- GENE_M_Eve [cell]: initial 0; fixed
- GENE_M_Ficolin [cell]: initial 0; fixed; GeneID 580263
- GENE_M_FoxA [cell]: initial 0; fixed; GeneID 578584
- GENE_M_FoxB [cell]: initial 0; fixed
- GENE_M_FoxN23 [cell]: initial 0; fixed
- GENE_M_FoxO [cell]: initial 0; fixed
- GENE_M_FvMo [cell]: initial 0; fixed; EC 1.14.13.8
- GENE_M_GataC [cell]: initial 0; fixed
- GENE_M_GataE [cell]: initial 0; fixed
- GENE_M_Gcad [cell]: initial 0; fixed; UniProt O61230
- GENE_M_Gcm [cell]: initial 0; fixed
- GENE_M_Gelsolin [cell]: initial 0; fixed
- GENE_M_HesC [cell]: initial 0; fixed; UniProt E2E2U9
- GENE_M_Hex [cell]: initial 0; fixed; GeneID 100892136
- GENE_M_Hnf6 [cell]: initial 0; fixed
- GENE_M_Hox [cell]: initial 0; fixed; UniProt P13545
- GENE_M_Kakapo [cell]: initial 0; fixed; GeneID 765824
- GENE_M_Lim [cell]: initial 0; fixed; GeneID 373522
- GENE_M_Msp130 [cell]: initial 0; fixed; GeneID 373282
- GENE_M_MspL [cell]: initial 0; fixed
- GENE_M_Not [cell]: initial 0; fixed
- GENE_M_Nrl [cell]: initial 0; fixed; GeneID 753578
- GENE_M_OrCt [cell]: initial 0; fixed
- GENE_M_Otx [cell]: initial 0; fixed
- GENE_M_Pks [cell]: initial 0; fixed
- GENE_M_Pmar1 [cell]: initial 0; fixed
- GENE_M_Sm27 [cell]: initial 0; fixed
- GENE_M_Sm30 [cell]: initial 0; fixed
- GENE_M_Sm50 [cell]: initial 0; fixed
- GENE_M_Snail [cell]: initial 0; fixed
- GENE_M_SoxB1 [cell]: initial 0; fixed
- GENE_M_SoxC [cell]: initial 0; fixed
- GENE_M_SuTx [cell]: initial 0; fixed
- GENE_M_TBr [cell]: initial 0; fixed; UniProt B0EYG9
- GENE_M_Tel [cell]: initial 0; fixed
- GENE_M_Tgif [cell]: initial 0; fixed
- GENE_M_VEGFR [cell]: initial 0; fixed; UniProt P17948 FLT1
- GENE_M_Wnt8 [cell]: initial 0; fixed
- GENE_M_z13 [cell]: initial 0; fixed; UniProt Q60821 Zbtb17
- GENE_P_Alx1 [cell]: initial 0; fixed; GeneID 373521
- GENE_P_Apobec [cell]: initial 0; fixed; GeneID 580835
- GENE_P_Blimp1 [cell]: initial 0; fixed; GeneID 751833
- GENE_P_Bra [cell]: initial 0; fixed; InterPro IPR002070
- GENE_P_Brn [cell]: initial 0; fixed; GeneID 577601
- GENE_P_CAPK [cell]: initial 0; fixed
- GENE_P_CyP [cell]: initial 0; fixed
- GENE_P_Delta [cell]: initial 0; fixed
- GENE_P_Dpt [cell]: initial 0; fixed; EC 4.1.1.84
- GENE_P_Dri [cell]: initial 0; fixed; GeneID 373505
- GENE_P_Endo16 [cell]: initial 0; fixed
- GENE_P_Erg [cell]: initial 0; fixed
- GENE_P_Ets1 [cell]: initial 0; fixed
- GENE_P_Eve [cell]: initial 0; fixed
- GENE_P_Ficolin [cell]: initial 0; fixed; GeneID 580263
- GENE_P_FoxA [cell]: initial 0; fixed; GeneID 578584
- GENE_P_FoxB [cell]: initial 0; fixed
- GENE_P_FoxN23 [cell]: initial 0; fixed
- GENE_P_FoxO [cell]: initial 0; fixed
- GENE_P_FvMo [cell]: initial 0; fixed; EC 1.14.13.8
- GENE_P_GataC [cell]: initial 0; fixed
- GENE_P_GataE [cell]: initial 0; fixed
- GENE_P_Gcad [cell]: initial 0; fixed; UniProt O61230
- GENE_P_Gcm [cell]: initial 0; fixed
- GENE_P_Gelsolin [cell]: initial 0; fixed
- GENE_P_HesC [cell]: initial 0; fixed; UniProt E2E2U9
- GENE_P_Hex [cell]: initial 0; fixed; GeneID 100892136
- GENE_P_Hnf6 [cell]: initial 0; fixed
- GENE_P_Hox [cell]: initial 0; fixed; UniProt P13545
- GENE_P_Kakapo [cell]: initial 0; fixed; GeneID 765824
- GENE_P_Lim [cell]: initial 0; fixed; GeneID 373522
- GENE_P_Msp130 [cell]: initial 0; fixed; GeneID 373282
- GENE_P_MspL [cell]: initial 0; fixed
- GENE_P_Not [cell]: initial 0; fixed
- GENE_P_Nrl [cell]: initial 0; fixed; GeneID 753578
- GENE_P_OrCt [cell]: initial 0; fixed
- GENE_P_Otx [cell]: initial 0; fixed
- GENE_P_Pks [cell]: initial 0; fixed
- GENE_P_Pmar1 [cell]: initial 0; fixed
- GENE_P_Sm27 [cell]: initial 0; fixed
- GENE_P_Sm30 [cell]: initial 0; fixed
- GENE_P_Sm50 [cell]: initial 0; fixed
- GENE_P_Snail [cell]: initial 0; fixed
- GENE_P_SoxB1 [cell]: initial 0; fixed
- GENE_P_SoxC [cell]: initial 0; fixed
- GENE_P_SuTx [cell]: initial 0; fixed
- GENE_P_TBr [cell]: initial 0; fixed; UniProt B0EYG9
- GENE_P_Tel [cell]: initial 0; fixed
- GENE_P_Tgif [cell]: initial 0; fixed
- GENE_P_VEGFR [cell]: initial 0; fixed; UniProt P17948 FLT1
- GENE_P_Wnt8 [cell]: initial 0; fixed
- GENE_P_z13 [cell]: initial 0; fixed; UniProt Q60821 Zbtb17
- PRE_E_Gcad [cell]: initial 0; fixed; UniProt O61230
- PRE_E_Notch [cell]: initial 0; fixed
- PRE_E_Otx [cell]: initial 0; fixed
- PRE_E_SoxB1 [cell]: initial 0; fixed
- PRE_E_SuH [cell]: initial 0; fixed; GeneID 575174
- PRE_E_UMR [cell]: initial 0; fixed
- PRE_E_UVAOtx [cell]: initial 0; fixed
- PRE_E_UbiqSoxB1 [cell]: initial 0; fixed; GO:0000975
- PRE_E_VEGF [cell]: initial 0; fixed
- PRE_E_cB [cell]: initial 0; fixed
- PRE_M_Gcad [cell]: initial 0; fixed; UniProt O61230
- PRE_M_Notch [cell]: initial 0; fixed
- PRE_M_Otx [cell]: initial 0; fixed
- PRE_M_SoxB1 [cell]: initial 0; fixed
- PRE_M_SuH [cell]: initial 0; fixed; GeneID 575174
- PRE_M_UMADelta [cell]: initial 0; fixed
- PRE_M_UMANrl [cell]: initial 0; fixed; GeneID 753578
- PRE_M_UMR [cell]: initial 0; fixed
- PRE_M_UbiqSoxB1 [cell]: initial 0; fixed; GO:0000975
- PRE_M_cB [cell]: initial 0; fixed
- PRE_P_Ets1 [cell]: initial 0; fixed
- PRE_P_Gcad [cell]: initial 0; fixed; UniProt O61230
- PRE_P_L1 [cell]: initial 0; fixed
- PRE_P_Otx [cell]: initial 0; fixed
- PRE_P_UbiqAlx1 [cell]: initial 0; fixed; GO:0000975
- PRE_P_UbiqES [cell]: initial 0; fixed; GO:0000975
- PRE_P_UbiqEts1 [cell]: initial 0; fixed; GO:0000975
- PRE_P_UbiqHesC [cell]: initial 0; fixed; GO:0000975
- PRE_P_UbiqHnf6 [cell]: initial 0; fixed; GO:0000975
- PRE_P_UbiqSoxC [cell]: initial 0; fixed; GO:0000975
- PRE_P_UbiqTel [cell]: initial 0; fixed; GO:0000975
- PRE_P_cB [cell]: initial 0; fixed
- PROTEIN_E_Alx1 [cell]: initial 0; GeneID 373521
- PROTEIN_E_Apobec [cell]: initial 0; GeneID 580835
- PROTEIN_E_Blimp1 [cell]: initial 0; GeneID 751833
- PROTEIN_E_Bra [cell]: initial 0; InterPro IPR002070
- PROTEIN_E_Brn [cell]: initial 0; GeneID 577601
- PROTEIN_E_CAPK [cell]: initial 0
- PROTEIN_E_CyP [cell]: initial 0
- PROTEIN_E_Delta [cell]: initial 0
- PROTEIN_E_Delta2 [cell]: initial 0
- PROTEIN_E_Dpt [cell]: initial 0; EC 4.1.1.84
- PROTEIN_E_Dri [cell]: initial 0; GeneID 373505
- PROTEIN_E_ES [cell]: initial 0; GeneID 586401
- PROTEIN_E_Endo16 [cell]: initial 0
- PROTEIN_E_Erg [cell]: initial 0
- PROTEIN_E_Ets1 [cell]: initial 0
- PROTEIN_E_Eve [cell]: initial 0
- PROTEIN_E_Ficolin [cell]: initial 0; GeneID 580263
- PROTEIN_E_FoxA [cell]: initial 0; GeneID 578584
- PROTEIN_E_FoxB [cell]: initial 0
- PROTEIN_E_FoxN23 [cell]: initial 0
- PROTEIN_E_FoxO [cell]: initial 0
- PROTEIN_E_FvMo [cell]: initial 0; EC 1.14.13.8
- PROTEIN_E_GSK3_a [cell]: initial 0; GeneID 574731
- PROTEIN_E_GSK3_i [cell]: initial 20; GeneID 574731
- PROTEIN_E_GataC [cell]: initial 0
- PROTEIN_E_GataE [cell]: initial 0
- PROTEIN_E_Gcad [cell]: initial 10; UniProt O61230
- PROTEIN_E_Gcm [cell]: initial 0
- PROTEIN_E_Gelsolin [cell]: initial 0
- PROTEIN_E_Gro [cell]: initial 30
- PROTEIN_E_GroTCF [cell]: initial 0
- PROTEIN_E_GroTFC [cell]: initial 0
- PROTEIN_E_HesC [cell]: initial 0; UniProt E2E2U9
- PROTEIN_E_Hex [cell]: initial 0; GeneID 100892136
- PROTEIN_E_Hnf6 [cell]: initial 0
- PROTEIN_E_Hox [cell]: initial 0; UniProt P13545
- PROTEIN_E_Kakapo [cell]: initial 0; GeneID 765824
- PROTEIN_E_L1 [cell]: initial 0
- PROTEIN_E_Lim [cell]: initial 0; GeneID 373522
- PROTEIN_E_Msp130 [cell]: initial 0; GeneID 373282
- PROTEIN_E_MspL [cell]: initial 0
- PROTEIN_E_Not [cell]: initial 0
- PROTEIN_E_Notch [cell]: initial 0
- PROTEIN_E_Notch2 [cell]: initial 0
- PROTEIN_E_Nrl [cell]: initial 0; GeneID 753578
- PROTEIN_E_OrCt [cell]: initial 0
- PROTEIN_E_Otx [cell]: initial 10
- PROTEIN_E_Pks [cell]: initial 0
- PROTEIN_E_Pmar1 [cell]: initial 0
- PROTEIN_E_Sm27 [cell]: initial 0
- PROTEIN_E_Sm30 [cell]: initial 0
- PROTEIN_E_Sm50 [cell]: initial 0
- PROTEIN_E_Snail [cell]: initial 0
- PROTEIN_E_SoxB1 [cell]: initial 10
- PROTEIN_E_SoxC [cell]: initial 0
- PROTEIN_E_SuH [cell]: initial 0; GeneID 575174
- PROTEIN_E_SuHN [cell]: initial 0; GeneID 575174
- PROTEIN_E_SuTx [cell]: initial 0
- PROTEIN_E_TBr [cell]: initial 0; UniProt B0EYG9
- PROTEIN_E_TCF [cell]: initial 0
- PROTEIN_E_Tel [cell]: initial 0
- PROTEIN_E_Tgif [cell]: initial 0
- PROTEIN_E_UMADelta [cell]: initial 0
- PROTEIN_E_UMANrl [cell]: initial 0; GeneID 753578
- PROTEIN_E_UMR [cell]: initial 0
- PROTEIN_E_UVAOtx [cell]: initial 0
- PROTEIN_E_UbiqAlx1 [cell]: initial 0; GO:0000975
- PROTEIN_E_UbiqDelta [cell]: initial 0; GO:0000975
- PROTEIN_E_UbiqES [cell]: initial 0; GO:0000975
- PROTEIN_E_UbiqEts1 [cell]: initial 0; GO:0000975
- PROTEIN_E_UbiqGcad [cell]: initial 0; GO:0000975
- PROTEIN_E_UbiqHesC [cell]: initial 0; GO:0000975
- PROTEIN_E_UbiqHnf6 [cell]: initial 0; GO:0000975
- PROTEIN_E_UbiqSoxB1 [cell]: initial 10; GO:0000975
- PROTEIN_E_UbiqSoxC [cell]: initial 0; GO:0000975
- PROTEIN_E_UbiqTel [cell]: initial 0; GO:0000975
- PROTEIN_E_VEGF [cell]: initial 0
- PROTEIN_E_VEGFR [cell]: initial 0; UniProt P17948 FLT1
- PROTEIN_E_VEGFSignal [cell]: initial 0
- PROTEIN_E_Wnt8 [cell]: initial 0
- PROTEIN_E_cB [cell]: initial 10
- PROTEIN_E_frizzled_a [cell]: initial 20
- PROTEIN_E_frizzled_i [cell]: initial 0
- PROTEIN_E_nBTCF [cell]: initial 0
- PROTEIN_E_z13 [cell]: initial 0; UniProt Q60821 Zbtb17
- PROTEIN_GCM [cell]: initial 0
- PROTEIN_M_Alx1 [cell]: initial 0; GeneID 373521
- PROTEIN_M_Apobec [cell]: initial 0; GeneID 580835
- PROTEIN_M_Blimp1 [cell]: initial 0; GeneID 751833
- PROTEIN_M_Bra [cell]: initial 0; InterPro IPR002070
- PROTEIN_M_Brn [cell]: initial 0; GeneID 577601
- PROTEIN_M_CAPK [cell]: initial 0
- PROTEIN_M_CyP [cell]: initial 0
- PROTEIN_M_Delta [cell]: initial 0
- PROTEIN_M_Delta2 [cell]: initial 0
- PROTEIN_M_Dpt [cell]: initial 0; EC 4.1.1.84
- PROTEIN_M_Dri [cell]: initial 0; GeneID 373505
- PROTEIN_M_Endo16 [cell]: initial 0
- PROTEIN_M_Erg [cell]: initial 0
- PROTEIN_M_Ets1 [cell]: initial 0
- PROTEIN_M_Eve [cell]: initial 0
- PROTEIN_M_Ficolin [cell]: initial 0; GeneID 580263
- PROTEIN_M_FoxA [cell]: initial 0; GeneID 578584
- PROTEIN_M_FoxB [cell]: initial 0
- PROTEIN_M_FoxN23 [cell]: initial 0
- PROTEIN_M_FoxO [cell]: initial 0
- PROTEIN_M_FvMo [cell]: initial 0; EC 1.14.13.8
- PROTEIN_M_GSK3_a [cell]: initial 0; GeneID 574731
- PROTEIN_M_GSK3_i [cell]: initial 20; GeneID 574731
- PROTEIN_M_GataC [cell]: initial 0
- PROTEIN_M_GataE [cell]: initial 0
- PROTEIN_M_Gcad [cell]: initial 10; UniProt O61230
- PROTEIN_M_Gcm [cell]: initial 0
- PROTEIN_M_Gelsolin [cell]: initial 0
- PROTEIN_M_Gro [cell]: initial 30
- PROTEIN_M_GroTCF [cell]: initial 0
- PROTEIN_M_GroTFC [cell]: initial 0
- PROTEIN_M_HesC [cell]: initial 0; UniProt E2E2U9
- PROTEIN_M_Hex [cell]: initial 0; GeneID 100892136
- PROTEIN_M_Hnf6 [cell]: initial 0
- PROTEIN_M_Hox [cell]: initial 0; UniProt P13545
- PROTEIN_M_Kakapo [cell]: initial 0; GeneID 765824
- PROTEIN_M_L1 [cell]: initial 0
- PROTEIN_M_Lim [cell]: initial 0; GeneID 373522
- PROTEIN_M_Msp130 [cell]: initial 0; GeneID 373282
- PROTEIN_M_MspL [cell]: initial 0
- PROTEIN_M_Not [cell]: initial 0
- PROTEIN_M_Notch [cell]: initial 10
- PROTEIN_M_Notch2 [cell]: initial 0
- PROTEIN_M_Nrl [cell]: initial 0
- PROTEIN_M_OrCt [cell]: initial 0
- PROTEIN_M_Otx [cell]: initial 10
- PROTEIN_M_Pks [cell]: initial 0
- PROTEIN_M_Pmar1 [cell]: initial 0
- PROTEIN_M_Sm27 [cell]: initial 0
- PROTEIN_M_Sm30 [cell]: initial 0
- PROTEIN_M_Sm50 [cell]: initial 0
- PROTEIN_M_Snail [cell]: initial 0
- PROTEIN_M_SoxB1 [cell]: initial 10
- PROTEIN_M_SoxC [cell]: initial 0
- PROTEIN_M_SuH [cell]: initial 0; GeneID 575174
- PROTEIN_M_SuHN [cell]: initial 0; GeneID 575174
- PROTEIN_M_SuTx [cell]: initial 0
- PROTEIN_M_TBr [cell]: initial 0; UniProt B0EYG9
- PROTEIN_M_TCF [cell]: initial 0
- PROTEIN_M_Tel [cell]: initial 0
- PROTEIN_M_Tgif [cell]: initial 0
- PROTEIN_M_UMADelta [cell]: initial 0
- PROTEIN_M_UMANrl [cell]: initial 0; GeneID 753578
- PROTEIN_M_UMR [cell]: initial 0
- PROTEIN_M_UVAOtx [cell]: initial 0
- PROTEIN_M_UbiqAlx1 [cell]: initial 0; GO:0000975
- PROTEIN_M_UbiqDelta [cell]: initial 0; GO:0000975
- PROTEIN_M_UbiqES [cell]: initial 0; GO:0000975
- PROTEIN_M_UbiqEts1 [cell]: initial 0; GO:0000975
- PROTEIN_M_UbiqGcad [cell]: initial 0; GO:0000975
- PROTEIN_M_UbiqHesC [cell]: initial 0; GO:0000975
- PROTEIN_M_UbiqHnf6 [cell]: initial 0; GO:0000975
- PROTEIN_M_UbiqSoxB1 [cell]: initial 10; GO:0000975
- PROTEIN_M_UbiqSoxC [cell]: initial 0; GO:0000975
- PROTEIN_M_UbiqTel [cell]: initial 0; GO:0000975
- PROTEIN_M_VEGFR [cell]: initial 0; UniProt P17948 FLT1
- PROTEIN_M_VEGFSignal [cell]: initial 0
- PROTEIN_M_Wnt8 [cell]: initial 0
- PROTEIN_M_cB [cell]: initial 10
- PROTEIN_M_frizzled_a [cell]: initial 20
- PROTEIN_M_frizzled_i [cell]: initial 0
- PROTEIN_M_nBTCF [cell]: initial 0
- PROTEIN_M_z13 [cell]: initial 0; UniProt Q60821 Zbtb17
- PROTEIN_P_Alx1 [cell]: initial 0; GeneID 373521
- PROTEIN_P_Apobec [cell]: initial 0; GeneID 580835
- PROTEIN_P_Blimp1 [cell]: initial 0; GeneID 751833
- PROTEIN_P_Bra [cell]: initial 0; InterPro IPR002070
- PROTEIN_P_Brn [cell]: initial 0; GeneID 577601
- PROTEIN_P_CAPK [cell]: initial 0
- PROTEIN_P_CyP [cell]: initial 0
- PROTEIN_P_Delta [cell]: initial 0
- PROTEIN_P_Delta2 [cell]: initial 0
- PROTEIN_P_Dpt [cell]: initial 0; EC 4.1.1.84
- PROTEIN_P_Dri [cell]: initial 0; GeneID 373505
- PROTEIN_P_Endo16 [cell]: initial 0
- PROTEIN_P_Erg [cell]: initial 0
- PROTEIN_P_Ets1 [cell]: initial 10
- PROTEIN_P_Eve [cell]: initial 0
- PROTEIN_P_Ficolin [cell]: initial 0; GeneID 580263
- PROTEIN_P_FoxA [cell]: initial 0; GeneID 578584
- PROTEIN_P_FoxB [cell]: initial 0
- PROTEIN_P_FoxN23 [cell]: initial 0
- PROTEIN_P_FoxO [cell]: initial 0
- PROTEIN_P_FvMo [cell]: initial 0; EC 1.14.13.8
- PROTEIN_P_GSK3_a [cell]: initial 0; GeneID 574731
- PROTEIN_P_GSK3_i [cell]: initial 20; GeneID 574731
- PROTEIN_P_GataC [cell]: initial 0
- PROTEIN_P_GataE [cell]: initial 0
- PROTEIN_P_Gcad [cell]: initial 10; UniProt O61230
- PROTEIN_P_Gcm [cell]: initial 0
- PROTEIN_P_Gelsolin [cell]: initial 0
- PROTEIN_P_Gro [cell]: initial 30
- PROTEIN_P_GroTCF [cell]: initial 0
- PROTEIN_P_GroTFC [cell]: initial 0
- PROTEIN_P_HesC [cell]: initial 0; UniProt E2E2U9
- PROTEIN_P_Hex [cell]: initial 0; GeneID 100892136
- PROTEIN_P_Hnf6 [cell]: initial 0
- PROTEIN_P_Hox [cell]: initial 0; UniProt P13545
- PROTEIN_P_Kakapo [cell]: initial 0; GeneID 765824
- PROTEIN_P_L1 [cell]: initial 0
- PROTEIN_P_Lim [cell]: initial 0; GeneID 373522
- PROTEIN_P_Msp130 [cell]: initial 0; GeneID 373282
- PROTEIN_P_MspL [cell]: initial 0
- PROTEIN_P_Not [cell]: initial 0
- PROTEIN_P_Notch [cell]: initial 0
- PROTEIN_P_Notch2 [cell]: initial 0
- PROTEIN_P_Nrl [cell]: initial 0; GeneID 753578
- PROTEIN_P_OrCt [cell]: initial 0
- PROTEIN_P_Otx [cell]: initial 10
- PROTEIN_P_Pks [cell]: initial 0
- PROTEIN_P_Pmar1 [cell]: initial 0
- PROTEIN_P_Sm27 [cell]: initial 0
- PROTEIN_P_Sm30 [cell]: initial 0
- PROTEIN_P_Sm50 [cell]: initial 0
- PROTEIN_P_Snail [cell]: initial 0
- PROTEIN_P_SoxB1 [cell]: initial 0
- PROTEIN_P_SoxC [cell]: initial 0
- PROTEIN_P_SuH [cell]: initial 0; GeneID 575174
- PROTEIN_P_SuHN [cell]: initial 0; GeneID 575174
- PROTEIN_P_SuTx [cell]: initial 0
- PROTEIN_P_TBr [cell]: initial 0; UniProt B0EYG9
- PROTEIN_P_TCF [cell]: initial 0
- PROTEIN_P_Tel [cell]: initial 0
- PROTEIN_P_Tgif [cell]: initial 0
- PROTEIN_P_UMADelta [cell]: initial 0
- PROTEIN_P_UMANrl [cell]: initial 0; GeneID 753578
- PROTEIN_P_UVAOtx [cell]: initial 0
- PROTEIN_P_UbiqAlx1 [cell]: initial 10; GO:0000975
- PROTEIN_P_UbiqDelta [cell]: initial 0; GO:0000975
- PROTEIN_P_UbiqES [cell]: initial 10; GO:0000975
- PROTEIN_P_UbiqEts1 [cell]: initial 10; GO:0000975
- PROTEIN_P_UbiqGcad [cell]: initial 0; GO:0000975
- PROTEIN_P_UbiqHesC [cell]: initial 10; GO:0000975
- PROTEIN_P_UbiqHnf6 [cell]: initial 10; GO:0000975
- PROTEIN_P_UbiqSoxB1 [cell]: initial 0; GO:0000975
- PROTEIN_P_UbiqSoxC [cell]: initial 10; GO:0000975
- PROTEIN_P_UbiqTel [cell]: initial 10; GO:0000975
- PROTEIN_P_VEGFR [cell]: initial 0; UniProt P17948 FLT1
- PROTEIN_P_VEGFSignal [cell]: initial 0
- PROTEIN_P_Wnt8 [cell]: initial 0
- PROTEIN_P_cB [cell]: initial 10
- PROTEIN_P_frizzled_a [cell]: initial 20
- PROTEIN_P_frizzled_i [cell]: initial 0
- PROTEIN_P_nBTCF [cell]: initial 0
- PROTEIN_P_z13 [cell]: initial 0; UniProt Q60821 Zbtb17
- mRNA_E_Alx1 [cell]: initial 0; GeneID 373521
- mRNA_E_Apobec [cell]: initial 0; GeneID 580835
- mRNA_E_Blimp1 [cell]: initial 0; GeneID 751833
- mRNA_E_Bra [cell]: initial 0; InterPro IPR002070
- mRNA_E_Brn [cell]: initial 0; GeneID 577601
- mRNA_E_CAPK [cell]: initial 0
- mRNA_E_CyP [cell]: initial 0
- mRNA_E_Delta [cell]: initial 0
- mRNA_E_Dpt [cell]: initial 0; EC 4.1.1.84
- mRNA_E_Dri [cell]: initial 0; GeneID 373505
- mRNA_E_ES [cell]: initial 0; GeneID 586401
- mRNA_E_Endo16 [cell]: initial 0
- mRNA_E_Erg [cell]: initial 0
- mRNA_E_Ets1 [cell]: initial 0
- mRNA_E_Eve [cell]: initial 0
- mRNA_E_Ficolin [cell]: initial 0; GeneID 580263
- mRNA_E_FoxA [cell]: initial 0; GeneID 578584
- mRNA_E_FoxB [cell]: initial 0
- mRNA_E_FoxN23 [cell]: initial 0
- mRNA_E_FoxO [cell]: initial 0
- mRNA_E_FvMo [cell]: initial 0; EC 1.14.13.8
- mRNA_E_GataC [cell]: initial 0
- mRNA_E_GataE [cell]: initial 0
- mRNA_E_Gcad [cell]: initial 0; UniProt O61230
- mRNA_E_Gcm [cell]: initial 0
- mRNA_E_Gelsolin [cell]: initial 0
- mRNA_E_HesC [cell]: initial 0; UniProt E2E2U9
- mRNA_E_Hex [cell]: initial 0; GeneID 100892136
- mRNA_E_Hnf6 [cell]: initial 0
- mRNA_E_Hox [cell]: initial 0; UniProt P13545
- mRNA_E_Kakapo [cell]: initial 0; GeneID 765824
- mRNA_E_Lim [cell]: initial 0; GeneID 373522
- mRNA_E_Msp130 [cell]: initial 0; GeneID 373282
- mRNA_E_MspL [cell]: initial 0
- mRNA_E_Not [cell]: initial 0
- mRNA_E_Notch [cell]: initial 0
- mRNA_E_Nrl [cell]: initial 0; GeneID 753578
- mRNA_E_OrCt [cell]: initial 0
- mRNA_E_Otx [cell]: initial 0
- mRNA_E_Pks [cell]: initial 0
- mRNA_E_Pmar1 [cell]: initial 0
- mRNA_E_Sm27 [cell]: initial 0
- mRNA_E_Sm30 [cell]: initial 0
- mRNA_E_Sm50 [cell]: initial 0
- mRNA_E_Snail [cell]: initial 0
- mRNA_E_SoxB1 [cell]: initial 0
- mRNA_E_SoxC [cell]: initial 0
- mRNA_E_SuH [cell]: initial 0; GeneID 575174
- mRNA_E_SuTx [cell]: initial 0
- mRNA_E_TBr [cell]: initial 0; UniProt B0EYG9
- mRNA_E_Tel [cell]: initial 0
- mRNA_E_Tgif [cell]: initial 0
- mRNA_E_UMR [cell]: initial 0
- mRNA_E_UVAOtx [cell]: initial 0
- mRNA_E_UbiqSoxB1 [cell]: initial 0; GO:0000975
- mRNA_E_VEGF [cell]: initial 0
- mRNA_E_VEGFR [cell]: initial 0; UniProt P17948 FLT1
- mRNA_E_Wnt8 [cell]: initial 0
- mRNA_E_cB [cell]: initial 0
- mRNA_E_z13 [cell]: initial 0; UniProt Q60821 Zbtb17
- mRNA_M_Alx1 [cell]: initial 0; GeneID 373521
- mRNA_M_Apobec [cell]: initial 0; GeneID 580835
- mRNA_M_Blimp1 [cell]: initial 0; GeneID 751833
- mRNA_M_Bra [cell]: initial 0; InterPro IPR002070
- mRNA_M_Brn [cell]: initial 0; GeneID 577601
- mRNA_M_CAPK [cell]: initial 0
- mRNA_M_CyP [cell]: initial 0
- mRNA_M_Delta [cell]: initial 0
- mRNA_M_Dpt [cell]: initial 0; EC 4.1.1.84
- mRNA_M_Dri [cell]: initial 0; GeneID 373505
- mRNA_M_Endo16 [cell]: initial 0
- mRNA_M_Erg [cell]: initial 0
- mRNA_M_Ets1 [cell]: initial 0
- mRNA_M_Eve [cell]: initial 0
- mRNA_M_Ficolin [cell]: initial 0; GeneID 580263
- mRNA_M_FoxA [cell]: initial 0; GeneID 578584
- mRNA_M_FoxB [cell]: initial 0
- mRNA_M_FoxN23 [cell]: initial 0
- mRNA_M_FoxO [cell]: initial 0
- mRNA_M_FvMo [cell]: initial 0; EC 1.14.13.8
- mRNA_M_GataC [cell]: initial 0
- mRNA_M_GataE [cell]: initial 0
- mRNA_M_Gcad [cell]: initial 0; UniProt O61230
- mRNA_M_Gcm [cell]: initial 0
- mRNA_M_Gelsolin [cell]: initial 0
- mRNA_M_HesC [cell]: initial 0; UniProt E2E2U9
- mRNA_M_Hex [cell]: initial 0; GeneID 100892136
- mRNA_M_Hnf6 [cell]: initial 0
- mRNA_M_Hox [cell]: initial 0; UniProt P13545
- mRNA_M_Kakapo [cell]: initial 0; GeneID 765824
- mRNA_M_Lim [cell]: initial 0; GeneID 373522
- mRNA_M_Msp130 [cell]: initial 0; GeneID 373282
- mRNA_M_MspL [cell]: initial 0
- mRNA_M_Not [cell]: initial 0
- mRNA_M_Notch [cell]: initial 0
- mRNA_M_Nrl [cell]: initial 0; GeneID 753578
- mRNA_M_OrCt [cell]: initial 0
- mRNA_M_Otx [cell]: initial 0
- mRNA_M_Pks [cell]: initial 0
- mRNA_M_Pmar1 [cell]: initial 0
- mRNA_M_Sm27 [cell]: initial 0
- mRNA_M_Sm30 [cell]: initial 0
- mRNA_M_Sm50 [cell]: initial 0
- mRNA_M_Snail [cell]: initial 0
- mRNA_M_SoxB1 [cell]: initial 0
- mRNA_M_SoxC [cell]: initial 0
- mRNA_M_SuH [cell]: initial 0; GeneID 575174
- mRNA_M_SuTx [cell]: initial 0
- mRNA_M_TBr [cell]: initial 0; UniProt B0EYG9
- mRNA_M_Tel [cell]: initial 0
- mRNA_M_Tgif [cell]: initial 0
- mRNA_M_UMADelta [cell]: initial 0
- mRNA_M_UMANrl [cell]: initial 0; GeneID 753578
- mRNA_M_UMR [cell]: initial 0
- mRNA_M_UbiqSoxB1 [cell]: initial 0; GO:0000975
- mRNA_M_VEGFR [cell]: initial 0; UniProt P17948 FLT1
- mRNA_M_Wnt8 [cell]: initial 0
- mRNA_M_cB [cell]: initial 0
- mRNA_M_z13 [cell]: initial 0; UniProt Q60821 Zbtb17
- mRNA_P_Alx1 [cell]: initial 0; GeneID 373521
- mRNA_P_Apobec [cell]: initial 0; GeneID 580835
- mRNA_P_Blimp1 [cell]: initial 0; GeneID 751833
- mRNA_P_Bra [cell]: initial 0; InterPro IPR002070
- mRNA_P_Brn [cell]: initial 0; GeneID 577601
- mRNA_P_CAPK [cell]: initial 0
- mRNA_P_CyP [cell]: initial 0
- mRNA_P_Delta [cell]: initial 0
- mRNA_P_Dpt [cell]: initial 0; EC 4.1.1.84
- mRNA_P_Dri [cell]: initial 0; GeneID 373505
- mRNA_P_Endo16 [cell]: initial 0
- mRNA_P_Erg [cell]: initial 0
- mRNA_P_Ets1 [cell]: initial 0
- mRNA_P_Eve [cell]: initial 0
- mRNA_P_Ficolin [cell]: initial 0; GeneID 580263
- mRNA_P_FoxA [cell]: initial 0; GeneID 578584
- mRNA_P_FoxB [cell]: initial 0
- mRNA_P_FoxN23 [cell]: initial 0
- mRNA_P_FoxO [cell]: initial 0
- mRNA_P_FvMo [cell]: initial 0; EC 1.14.13.8
- mRNA_P_GataC [cell]: initial 0
- mRNA_P_GataE [cell]: initial 0
- mRNA_P_Gcad [cell]: initial 0; UniProt O61230
- mRNA_P_Gcm [cell]: initial 0
- mRNA_P_Gelsolin [cell]: initial 0
- mRNA_P_HesC [cell]: initial 0; UniProt E2E2U9

This is Kuhn2009_EndoMesodermNetwork (BioModels BIOMD0000000235).

Organism: Strongylocentrotus purpuratus
Publication: PMID 19698179
Annotated as: KEGG spu04310, KEGG spu04330, GO:0042663, GO:0060070, GO:0007219

This a model from the article:
Monte Carlo analysis of an ODE Model of the Sea Urchin Endomesoderm Network.
Kühn C, Wierling C, Kühn A, Klipp E, Panopoulou G, Lehrach H, Poustka AJ. BMC Syst Biol.2009 Aug 23;3:83. 19698179,
Abstract:
BACKGROUND: Gene Regulatory Networks (GRNs) control the differentiation, specification and function of cells at the genomic level. The levels of interactions within large GRNs are of enormous depth and complexity. Details about many GRNs are emerging, but in most cases it is unknown to what extent they control a given process, i.e. the grade of completeness is uncertain. This uncertainty stems from limited experimental data, which is the main bottleneck for creating detailed dynamical models of cellular processes. Parameter estimation for each node is often infeasible for very large GRNs. We propose a method, based on random parameter estimations through Monte-Carlo simulations to measure completeness grades of GRNs. RESULTS: We developed a heuristic to assess the completeness of large GRNs, using ODE simulations under different conditions and randomly sampled parameter sets to detect parameter-invariant effects of perturbations. To test this heuristic, we constructed the first ODE model of the whole sea urchin endomesoderm GRN, one of the best studied large GRNs. We find that nearly 48% of the parameter-invariant effects correspond with experimental data, which is 65% of the expected optimal agreement obtained from a submodel for which kinetic parameters were estimated and used for simulations. Randomized versions of the model reproduce only 23.5% of the experimental data. CONCLUSION: The method described in this paper enables an evaluation of network topologies of GRNs without requiring any parameter values. The benefit of this method is exemplified in the first mathematical analysis of the complete Endomesoderm Network Model. The predictions we provide deliver candidate nodes in the network that are likely to be erroneous or miss unknown connections, which may need additional experiments to improve the network topology. This mathematical model can serve as a scaffold for detailed and more realistic models. We propose that our method can be used to assess a completeness grade of any GRN. This could be especially useful for GRNs involved in human diseases, where often the amount of connectivity is unknown and/or many genes/interactions are missing.
The paper describes several models, Mi, i=1...n, where M0 correspond to the unperturbed model and all the others correspond to the perturbed model. This model is the unperturbed model. The model reproduces figure 5 of the reference publication. The figures were generated by running 1 simulation, whereas in the paper the plotted values are the means of 800 simulations using randomly samples parameter sets. Additional information from the Author: The parameter that were randomly samples are the transcription parameters c_Proteins... and k_Proteins. The parameter were sampled from a lognormal distribution with sigma = 1.5 and mu = 0.5 (part 1 of 10)